Pathway figure: hBM-MSCs-Ex treatment alleviates liver fibrosis in both HSCs and liver fibrosis tissues through inhibition of Wnt/Beta-catenin signaling (PPARG, Wnt3a, Wnt10b, Beta-catenin) and the downregulation of downstream gene expression (WISP1, Cyclin D1)
Paper: Human bone marrow mesenchymal stem cells-derived exosomes alleviate liver fibrosis through the Wnt/β-catenin pathway. Xiaoli Rong, et al. Stem Cell Res Ther. 2019;10:98. PMC6421647, F6
Automatic matches of the figure's words to Homo sapiens gene names (unchecked): WNT10B, WNT3A, CTNNB1, CCND1

Caption: hBM-MSCs-Ex treatment alleviates liver fibrosis in both HSCs and liver fibrosis tissues through inhibition of Wnt/β-catenin signaling (PPARγ, Wnt3a, Wnt10b, β-catenin) and the downregulation of downstream gene expression (WISP1, Cyclin D1). This inhibits HSC activation to prevent further liver fibrosis
